One subsystem of Zymomonas mobilis ZM4 (BioModels BIOMD0000001088), a genome-scale metabolic model of Zymomonas mobilis: 14 reactions and 19 genes.
The model assigns no subsystems; reactions are grouped by the KEGG pathway of their KEGG reaction, so a group may be only a fragment of its pathway.

1. acetaldehyde dehydrogenase, EC 1.2.1.5
   H2O;Water + NAD+; NAD; Nicotinamide adenine dinucleotide; DPN; Diphosphopyridine nucleotide; Nadide; beta-NAD+ + Acetaldehyde; Ethanal → NADH; DPNH; Reduced nicotinamide adenine dinucleotide + Acetate; Acetic acid; Ethanoic acid + 2 H+;Hydron  (cytoplasm)

2. dihydrolipoamide dehydrogenase, EC 1.8.1.4
   NAD+; NAD; Nicotinamide adenine dinucleotide; DPN; Diphosphopyridine nucleotide; Nadide; beta-NAD+ + Enzyme N6-(dihydrolipoyl)lysine ⇌ NADH; DPNH; Reduced nicotinamide adenine dinucleotide + H+;Hydron + Enzyme N6-(lipoyl)lysine; Lipoamide-E  (cytoplasm)
   Genes: P50970 [ZMO0512]

3. pyruvate kinase, EC 2.7.1.40
   ADP; Adenosine 5'-diphosphate + Phosphoenolpyruvate; Phosphoenolpyruvic acid; PEP + H+;Hydron → ATP; Adenosine 5'-triphosphate + Pyruvate; Pyruvic acid; 2-Oxopropanoate; 2-Oxopropanoic acid; Pyroracemic acid  (cytoplasm)
   Genes: Q5NR78 [ZMO0152]

4. acetyl-CoA carboxylase carboxyl transferase subunit alpha AND beta  AND acetyl-CoA carboxylase, biotin carboxylase subunit, EC 6.4.1.2
   ATP; Adenosine 5'-triphosphate + Acetyl-CoA; Acetyl coenzyme A + HCO3-; Bicarbonate; Hydrogen carbonate; Acid carbonate → ADP; Adenosine 5'-diphosphate + Orthophosphate; Phosphate; Phosphoric acid; Orthophosphoric acid + Malonyl-CoA; Malonyl coenzyme A  (cytoplasm)
   Genes: Q5NPZ8 [ZMO0583] and Q5NPY2 [ZMO0599] and Q5NPK1 [ZMO0735]

5. malate dehydrogenase (oxaloacetate-decarboxylating), EC 1.1.1.38
   Oxaloacetate; Oxalacetic acid; Oxaloacetic acid; 2-Oxobutanedioic acid; 2-Oxosuccinic acid; keto-Oxaloacetate + H+;Hydron ⇌ CO2; Carbon dioxide + Pyruvate; Pyruvic acid; 2-Oxopropanoate; 2-Oxopropanoic acid; Pyroracemic acid  (cytoplasm)
   Genes: Q5NL31 [ZMO1955]

6. phosphoenolpyruvate carboxylase, EC 4.1.1.31
   H2O;Water + CO2; Carbon dioxide + Phosphoenolpyruvate; Phosphoenolpyruvic acid; PEP → Orthophosphate; Phosphate; Phosphoric acid; Orthophosphoric acid + Oxaloacetate; Oxalacetic acid; Oxaloacetic acid; 2-Oxobutanedioic acid; 2-Oxosuccinic acid; keto-Oxaloacetate + H+;Hydron  (cytoplasm)
   Genes: Q5NME0 [ZMO1496]

7. acetolactate synthase I/II/III large subunit AND acetolactate synthase I/III small subunit or pyruvate dehydrogenase E1 component subunit alpha AND beta, EC 2.2.1.6
   Pyruvate; Pyruvic acid; 2-Oxopropanoate; 2-Oxopropanoic acid; Pyroracemic acid + Thiamin diphosphate; Thiamine diphosphate; Thiamin pyrophosphate; TPP; ThPP + 2 H+;Hydron → CO2; Carbon dioxide + 2-(alpha-Hydroxyethyl)thiamine diphosphate; 2-Hydroxyethyl-ThPP  (cytoplasm)
   Genes: Q5NPP9 [ZMO0687] and Q5NNE7 [ZMO1139] and Q5NNE6 [ZMO1140]

8. pyruvate dehydrogenase E1 component subunit alpha AND beta, EC 1.2.4.1
   2-(alpha-Hydroxyethyl)thiamine diphosphate; 2-Hydroxyethyl-ThPP + Enzyme N6-(lipoyl)lysine; Lipoamide-E → Thiamin diphosphate; Thiamine diphosphate; Thiamin pyrophosphate; TPP; ThPP + H+;Hydron + [Dihydrolipoyllysine-residue acetyltransferase] S-acetyldihydrolipoyllysine; S-Acetyldihydrolipoamide-E  (cytoplasm)
   Genes: O66113 [ZMO1605] and O66112 [ZMO1606]

9. pyruvate dehydrogenase E2 component, EC 2.3.1.12
   CoA; Coenzyme A; CoA-SH + [Dihydrolipoyllysine-residue acetyltransferase] S-acetyldihydrolipoyllysine; S-Acetyldihydrolipoamide-E ⇌ Acetyl-CoA; Acetyl coenzyme A + Enzyme N6-(dihydrolipoyl)lysine  (cytoplasm)
   Genes: O66119 [ZMO0510]

10. 2-isopropylmalate synthase, EC 2.3.3.13
   H2O;Water + Acetyl-CoA; Acetyl coenzyme A + 3-Methyl-2-oxobutanoic acid; 3-Methyl-2-oxobutyric acid; 3-Methyl-2-oxobutanoate; 2-Oxo-3-methylbutanoate; 2-Oxoisovalerate; 2-Oxoisopentanoate; alpha-Ketovaline; 2-Ketovaline; 2-Keto-3-methylbutyric acid → CoA; Coenzyme A; CoA-SH + H+;Hydron + alpha-Isopropylmalate; (2S)-2-Isopropylmalate; (2S)-2-Hydroxy-2-isopropylsuccinic acid; 2-Isopropylmalic acid; 3-Carboxy-3-hydroxy-4-methylpentanoate; 3-Carboxy-3-hydroxyisocaproate  (cytoplasm)
   Genes: Q5NP33 [ZMO0903]

11. fumarate hydratase, class I, EC 4.2.1.2
   H2O;Water + Fumarate; Fumaric acid; trans-Butenedioic acid ⇌ (S)-Malate; L-Malate; L-Apple acid; L-Malic acid; L-2-Hydroxybutanedioic acid; Malate; Malic acid  (cytoplasm)
   Genes: Q5NMX9 [ZMO1307]

12. malate dehydrogenase (oxaloacetate-decarboxylating), EC 1.1.1.38
   NAD+; NAD; Nicotinamide adenine dinucleotide; DPN; Diphosphopyridine nucleotide; Nadide; beta-NAD+ + (S)-Malate; L-Malate; L-Apple acid; L-Malic acid; L-2-Hydroxybutanedioic acid; Malate; Malic acid → NADH; DPNH; Reduced nicotinamide adenine dinucleotide + CO2; Carbon dioxide + Pyruvate; Pyruvic acid; 2-Oxopropanoate; 2-Oxopropanoic acid; Pyroracemic acid  (cytoplasm)
   Genes: Q5NL31 [ZMO1955]

13. lactoylglutathione lyase, EC 4.4.1.5
   Glutathione; 5-L-Glutamyl-L-cysteinylglycine; N-(N-gamma-L-Glutamyl-L-cysteinyl)glycine; gamma-L-Glutamyl-L-cysteinyl-glycine; GSH; Reduced glutathione + Methylglyoxal; Pyruvaldehyde; Pyruvic aldehyde; 2-Ketopropionaldehyde; 2-Oxopropanal ⇌ (R)-S-Lactoylglutathione; S-D-Lactoylglutathione  (cytoplasm)
   Genes: Q5NRK0 [ZMO0030] or Q5NPH6 [ZMO0760] or Q5NLR5 [ZMO1721]

14. hydroxyacylglutathione hydrolase, EC 3.1.2.6
   H2O;Water + (R)-S-Lactoylglutathione; S-D-Lactoylglutathione → Glutathione; 5-L-Glutamyl-L-cysteinylglycine; N-(N-gamma-L-Glutamyl-L-cysteinyl)glycine; gamma-L-Glutamyl-L-cysteinyl-glycine; GSH; Reduced glutathione + H+;Hydron + (R)-Lactate; D-Lactate; D-Lactic acid; D-2-Hydroxypropanoic acid; D-2-Hydroxypropionic acid  (cytoplasm)
   Genes: Q5NPH7 [ZMO0759]

Subsystem: Pyruvate metabolism